7-chloro-L-tryptophan + AH2 + O2 = monodechloroaminopyrrolnitrin + A + CO2 + 2 H2O
Rhea reaction RHEA:50952

Left side:
- 7-chloro-L-tryptophan [7-chloro-L-tryptophan zwitterion]: CHEBI:58713; formula C11H11ClN2O2, charge 0; SMILES [NH3+][C@@H](Cc1c[nH]c2c(Cl)cccc12)C(=O)[O-]
- AH2 [hydrogen donor]: CHEBI:17499; formula H2R, charge 0; SMILES [H]*[H]
- O2 [dioxygen]: CHEBI:15379; formula O2, charge 0; SMILES O=O
Right side:
- monodechloroaminopyrrolnitrin: CHEBI:85785; formula C10H9ClN2, charge 0; SMILES Nc1c(Cl)cccc1-c1cc[nH]c1
- A [hydrogen acceptor]: CHEBI:13193; formula R, charge 0; SMILES *
- CO2 [carbon dioxide]: CHEBI:16526; formula CO2, charge 0; SMILES O=C=O
- 2 x H2O [water]: CHEBI:15377; formula H2O, charge 0; SMILES O
Reaction SMILES (left to right): [NH3+][C@@H](CC1=CNC2=C1C=CC=C2Cl)C(=O)[O-].[H]*[H].O=O>>NC1=C(C2=CNC=C2)C=CC=C1Cl.*.O=C=O.[H]O[H].[H]O[H]
Status: approved, chemically balanced.
Cross-references: MetaCyc RXN-11795; KEGG R11105

Enzymes curated in Swiss-Prot (1 proteins, 1 organisms):
- Pseudomonas fluorescens: prnB, Monodechloroaminopyrrolnitrin synthase PrnB (P95481; experimental; PMID:17924666, PMID:9537395)

Literature: PMID:9537395, PMID:20421301, PMID:17924666
